# (25S)-3alpha,7alpha-dihydroxy-5beta-cholestanoyl-CoA:acceptor 24,25-oxidoreductase
KEGG reaction R08740

[Equation]
(25S)-3alpha,7alpha-Dihydroxy-5beta-cholestanoyl-CoA + Acceptor <=> (24E)-3alpha,7alpha-Dihydroxy-5beta-cholest-24-enoyl-CoA + Reduced acceptor

[Compounds]
- Acceptor (C00028)
- Reduced acceptor (C00030)
- (24E)-3alpha,7alpha-Dihydroxy-5beta-cholest-24-enoyl-CoA (C05447, C48H78N7O19P3S)
- (25S)-3alpha,7alpha-Dihydroxy-5beta-cholestanoyl-CoA (C17346, C48H80N7O19P3S)

[Substrate-product pairs]
- (24E)-3alpha,7alpha-Dihydroxy-5beta-cholest-24-enoyl-CoA / (25S)-3alpha,7alpha-Dihydroxy-5beta-cholestanoyl-CoA (RC01942)

[Pathways]
- Primary bile acid biosynthesis (map00120)
- Metabolic pathways (map01100)

[Modules]
- Bile acid biosynthesis, cholesterol => cholate/chenodeoxycholate (M00104)
- beta-Oxidation, peroxisome, tri/dihydroxycholestanoyl-CoA => choloyl/chenodeoxycholoyl-CoA (M00862)

[Enzymes]
- 3alpha,7alpha,12alpha-trihydroxy-5beta-cholestanoyl-CoA 24-hydroxylase (EC 1.17.99.3)

[Orthologs]
- 3alpha,7alpha,12alpha-trihydroxy-5beta-cholestanoyl-CoA 24-hydroxylase (ACOX2, K10214): human ACOX2

[Comment]
- branched-chain acyl-CoA oxidase uses oxygen as the acceptor (similar to ec 1.3.3.6, R00388)
